Type: protein
Organism: Homo sapiens

Curated causal relations that act on it:
1. CREB1 (Cyclic AMP-responsive element-binding protein 1) increases the expression of [this protein] by transcriptional regulation (indirect).
  Evidence (PMID 17761951; Homo sapiens, prostate cancer cell line): The DNA response elements that control the induction of ART-27 gene expression were also characterized. The major cis-acting element corresponds to a consensus cAMP-responsive element (CRE) and binds the CRE-binding protein (CREB) as shown by EMSA and chromatin immunoprecipitation assays. Furthermore, ART-27 promoter activity is induced upon CREB overexpression. Epidermal growth factor, which activates CREB via phosphorylation, also induces ART-27 expression, whereas a reduction in CREB phosphorylation or expression blocks this induction in prostate cells.

Regulated entity: UXT
Identifier: Q9UBK9
Protein name: Protein UXT